CD70: innate immunity interactions
Curated in InnateDB. Organism: Homo sapiens.

- CD70 interacts with POLR2F (transcriptional regulation; CD70 dna). chromatin immunoprecipitation assay, lymphocyte, Burkitt lymphoma cell line, PMID 23994473